DDX1: innate immunity interactions
Curated in InnateDB. Organism: Homo sapiens.

APP physically associates with DDX1 (physical association). protein array, PMID 21832049